Organism: Staphylococcus aureus (strain USA300 / TCH1516)

Member: Formate--tetrahydrofolate ligase, gene fhs (USA300HOU_1721), UniProt A8Z2Q0, EC 6.3.4.3
  (6S)-5,6,7,8-tetrahydrofolate + formate + ATP = (6R)-10-formyltetrahydrofolate + ADP + phosphate [RHEA:20221]
  Evidence for the pathway: by sequence model
Member: Bifunctional protein FolD, gene folD (USA300HOU_1008), UniProt A8Z1K5, EC 1.5.1.5, 3.5.4.9
  (6R)-5,10-methylene-5,6,7,8-tetrahydrofolate + NADP(+) = (6R)-5,10-methenyltetrahydrofolate + NADPH [RHEA:22812]
  (6R)-5,10-methenyltetrahydrofolate + H2O = (6R)-10-formyltetrahydrofolate + H(+) [RHEA:23700]
  Evidence for the pathway: by sequence model
Member: Serine hydroxymethyltransferase, gene glyA (USA300HOU_2103), UniProt A8YY80, EC 2.1.2.1
  (6R)-5,10-methylene-5,6,7,8-tetrahydrofolate + glycine + H2O = (6S)-5,6,7,8-tetrahydrofolate + L-serine [RHEA:15481]
  Cofactors: pyridoxal 5'-phosphate
  Location: Cytoplasm
  Evidence for the pathway: by sequence model

Pathway: tetrahydrofolate interconversion (one-carbon metabolism) in Staphylococcus aureus (strain USA300 / TCH1516).
